Organism: Chamaecyparis formosensis (Formosan cypress) (Cupressus formosensis)

Member: Sesquiterpene synthase Cad, gene CAD, UniProt I1ZHA5, EC 4.2.3.-
  (2E,6E)-farnesyl diphosphate => beta-cadinene + diphosphate [RHEA:68596]
  Cofactors: Mg(2+), Mn(2+)
  Function: Sesquiterpene synthase involved in the biosynthesis of volatile compounds (Ref.1). Mediates the conversion of (2E,6E)-farnesyl diphosphate (FPP) into beta-cadinene (Ref.1). Not active with geranyl diphosphate (GPP) and geranylgeranyl diphosphate (GGPP) as substrates (Ref.1).
  Evidence for the pathway: experimental
Member: Alpha pinene synthase, chloroplastic, gene Pin, UniProt C3RSF5, EC 4.2.3.-
  (2E)-geranyl diphosphate => alpha-pinene + diphosphate [RHEA:25662]
  Cofactors: Mg(2+), Mn(2+)
  Location: Plastid, chloroplast
  Evidence for the pathway: experimental

Pathway: terpenoid biosynthesis (secondary metabolite biosynthesis) in Chamaecyparis formosensis (Formosan cypress) (Cupressus formosensis).
